Protein complexes predicted from mass spectrometry experiments, hu.MAP 3.0, confidence level 1 of 6 (1 is the highest)
Organism: Homo sapiens

Complex 04040.1: AKR7A2, UBP1
Complex 04041.1: CSF3, PTPRJ, CD276, PTGFRN, MRC2, LNPEP, ENPP4
Complex 04042.1: EFCAB14, GRAMD1B, GRAMD2A, GRAMD1C, GRAMD1A, GRAMD2B
Complex 04043.1: DOK2, PLCG1, RGPD4
Complex 04044.1: UBXN7, CDC34, UBE2R2, TCEANC2, WDR70
Complex 04045.1: NOL4, SKA3, LCORL, NOL4L
Complex 04046.1: SAT1, SAT2
Complex 04047.1: GRIK5, PORCN
Complex 04048.1: ACKR5, HSD11B2, LIPE, UBE3B, PLPP6, DTWD1, CLMN, COQ6, PEX16
Complex 04049.1: ZBTB33, TRIML2
Complex 04050.1: AFDN, MAP7D3, SIPA1
Complex 04051.1: GRID2IP, FOXO3, SASH1, WEE1, FOXO4, YWHAH, CRTC1, CIC, ERRFI1
Complex 04052.1: NEMP2, PLPP1, TSPAN12, CHRNA4, LMBR1L, TMEM117, GPR27
Complex 04053.1: CENPX, ITGB3BP, CENPP, CENPQ, CENPT, CENPO
Complex 04054.1: EXOC5, KRT86, EXOC3, EXOC8, EXOC6, EXOC4, EXOC2, EXOC1, EXOC7, EXOC6B
Complex 04055.1: SC5D, AGPAT4
Complex 04056.1: SLC14A1, VMA12, GPRC5A
Complex 04057.1: TBP, GTF2A1, GTF2A2, TBPL1, CUEDC2
Complex 04058.1: PRIMPOL, TWNK
Complex 04059.1: NDUFC2, GPR34
Complex 04060.1: PDE4B, PDE4D
Complex 04061.1: GSC, IAH1
Complex 04062.1: STC2, KLK1, ATP5MJ, HIGD2A
Complex 04063.1: GOLGA8A, PRR4, HBM, PMEPA1, SNX27
Complex 04064.1: PPM1J, PPM1M, PPM1H
Complex 04065.1: PDAP1, RTP2, NIT1
Complex 04066.1: CCDC12, PPWD1, WDR70, FAM32A
Complex 04067.1: SYNGR3, SLC25A17, FKRP, A4GALT, OSTC, SLC39A9, MTFP1
Complex 04068.1: USP19, AHSA1, IRF3
Complex 04069.1: PCYT1A, DNAH10, PCYT1B
Complex 04070.1: ZNF623, ZNF8, ZNF620, ZNF664, VWCE, FIZ1, UNK, ZNF552, ZNF391
Complex 04071.1: ZNF292, P4HB, GDF3
Complex 04072.1: FBXW4, PFDN5, WSB2, PFDN2
Complex 04073.1: MAGOH, MAGOHB, PYM1
Complex 04074.1: AXDND1, SLC32A1
Complex 04075.1: PROX1, APEX2
Complex 04076.1: PRICKLE3, MCTP2, ZBTB21
Complex 04077.1: NSD2, TAF1C, TAF1A, ZNF668, DDX52, RBMX2
Complex 04078.1: CCNK, GTF2F2, CDK12
Complex 04079.1: GINS4, TIPIN, CLSPN
